C4 photosynthetic carbon assimilation cycle, NAD-ME type

8 reactions in ModelSEED biochemistry, ordered through shared intermediates.

1. carbonate hydro-lyase (carbon-dioxide-forming) (rxn00102): H+ + H2CO3 <=> H2O + CO2. EC 4.2.1.1; dG'0 0.8 +/- 0.0 kcal/mol (Group contribution)
2. (S)-malate:NAD+ oxidoreductase (decarboxylating) (rxn00159): NAD + L-Malate <=> NADH + CO2 + Pyruvate. EC 1.1.1.38, 1.1.1.39
3. ATP:pyruvate,phosphate phosphotransferase (rxn00151): ATP + Phosphate + Pyruvate <=> PPi + AMP + Phosphoenolpyruvate + H+. EC 2.7.9.1; dG'0 3.9 +/- 1.5 kcal/mol (openTECR)
4. phosphate:oxaloacetate carboxy-lyase (phosphorylating) (rxn20508): Phosphoenolpyruvate + H2CO3 => Phosphate + Oxaloacetate. EC 4.1.1.31; dG'0 -8.3 +/- 1.5 kcal/mol (dGPredictor)
5. (S)-malate:NAD+ oxidoreductase (rxn00248): NAD + L-Malate <=> NADH + Oxaloacetate + H+. EC 1.1.1.299, 1.1.1.37; dG'0 5.6 +/- 1.1 kcal/mol (openTECR)
6. L-Aspartate:2-oxoglutarate aminotransferase (rxn00260): 2-Oxoglutarate + L-Aspartate <=> L-Glutamate + Oxaloacetate. EC 2.6.1.1; dG'0 1.1 +/- 0.1 kcal/mol (openTECR)
7. L-Alanine:2-oxoglutarate aminotransferase (rxn00191): 2-Oxoglutarate + L-Alanine <=> Pyruvate + L-Glutamate. EC 2.6.1.2; dG'0 0.2 +/- 0.2 kcal/mol (openTECR)
8. unnamed reaction (rxn42170): PPi + AMP + H+ => ATP + Phosphate + Pyruvate. EC 2.7.9.1; dG'0 -290.1 +/- 1.5 kcal/mol (dGPredictor)

Classes: ; Generation of Precursor Metabolite and Energy

Contains: CO2 fixation into oxaloacetate (anaplerotic); L-alanine biosynthesis II; L-alanine degradation III; L-aspartate biosynthesis; L-aspartate degradation I; L-aspartate degradation II; L-malate degradation II